A glycan

Properties:
* Mass: 3026.8
* Composition: (Gal)3 (GlcNAc)5 (LFuc)1 (Man)3 (Neu5Ac)3

Name of this glycan: (Gal)3 (GlcNAc)5 (LFuc)1 (Man)3 (Neu5Ac)3
KEGG glycan G04594

Cross-references:
* CCSD
* GlyTouCan: G67536FA
* JCGGDB: JCGG-STR011070
